nivalenol
Homo sapiens, Comparative Toxicogenomics Database, MeSH C038405

Nivalenol results in increased expression of protein:
- ABCB1, AURKA, CAPRIN1, CDKN2AIP, CELF1, CHERP, CNPY2, COA7, COX19, CSDE1, DCAF13, DDX18, DDX21, DDX24, DDX27, DDX54, DDX56, DDX6, DHX37, DKC1, DNTTIP2, EEA1, EIF3J, EIF4G2, EIF6, EPB41L5, EPHA2, FTSJ3, GCLC, GDF15, GNL3, GRWD1, GTPBP4, GUF1, HNRNPF, ILF3, INF2, KRR1, KRT18, LARP4, MGME1, MKI67, MRM1, MRPL12, MTA1, MTREX, MYO1C, NUCLEOLIN, NHP2, NKRF, NLE1, NOP16, NOP58, NPM1, NSA2, NSUN5, NUFIP2, PABPC1, PDE12, PES1, PKP3, PLIN2, PPHLN1, PRKAR2A, PRODH2, PSPC1, RAD50, RAE1, RAP1A, RBM17, RBM34, RIOX1, RIOX2, RNMT, RRP9, RRS1, RSL1D1, RSL24D1, SLTM, SMCHD1, SQSTM1, SRSF7, STAU1, SUPT6H, SURF6, TEX264, TOE1, TOP1, TPX2, TRIM24, TRIM28, TRIP12, TRMT1L, UTP15, UTP18, UTP20, WDR46, WDR74, WDR75, YBX1, YBX3, ZC3H14, ZFR, ZNF512B, ZNF687 (PMID 39638853)

Nivalenol results in decreased expression of protein:
- A2M, AASS, ACLY, ACOT1, AFP, AGRN, AGT, ALDH1A1, AMBP, APLP2, APOA1, APOB, APOE, ASNS, ATP6AP2, B2M, B4GAT1, C3, C4A, CADM1, CHCHD1, CNIH1, COL18A1, CPD, CYP27A1, ECH1, ENO2, F11R, F2, FADS2, FASN, FBXO2, FCGRT, FRAS1, GALK1, GALM, GAMT, GFPT1, HDLBP, HLA-A, HLA-C, HMOX1, HSPB1, ITIH2, ITM2B, LAMA5, LAPTM4A, LGALS3BP, LIPA, LRP1, LSS, MSH6, NID1, NT5E, OS9, PCSK9, PEG3, PEPD, PHGDH, PLOD1, PLOD2, PRDX2, PSAT1, SDCBP, SEC61G, SERPINA1, SERPINF1, SLC11A2, SPTLC2, SSR1, SULT1A1, SUN2, TF, TFRC, TGFBR3, TKFC, TM9SF2, TM9SF4, TMEM70, TMT1B, VASN (PMID 39638853)

Nivalenol results in increased expression of mRNA:
- MUC5AC, MUC5B (PMID 24496642)
- ATF3 (PMID 19101521)
- ATF6 (PMID 20682335)
- CXCL8 (PMID 17166736)

Nivalenol results in decreased activity of protein:
- AR, PPARG (PMID 27481073)

Nivalenol affects the expression of mRNA:
- IFNG, IL2 (PMID 17166736)

Nivalenol results in increased phosphorylation of protein:
- EIF2A (PMID 20682335)

Nivalenol results in decreased expression of mRNA:
- HSPA5 (PMID 20682335)

Interactions in context:
- nivalenol results in increased expression of and results in increased secretion of MUC5AC protein (PMID 24496642)
- nivalenol results in increased expression of and results in increased secretion of MUC5B protein (PMID 24496642)

Effects on cell and tissue processes:
- nivalenol promotes the reaction [T-2 Toxin results in decreased positive regulation of cell population proliferation], in Liver, Cell Line, Tumor (PMID 28935499)
- nivalenol results in decreased positive regulation of cell population proliferation, in Liver, Cell Line, Tumor (PMID 28935499)
- T-2 Toxin promotes the reaction [nivalenol results in decreased positive regulation of cell population proliferation], in Liver, Cell Line, Tumor (PMID 28935499)
